HU 308
Mus musculus, Comparative Toxicogenomics Database, MeSH C402416

Interactions in context:
- ATG5 protein affects the reaction [HU 308 inhibits the reaction [[Dextran Sulfate co-treated with Lipopolysaccharides] results in increased cleavage of CASP1 protein]] (PMID 27611972)
- ATG5 protein affects the reaction [HU 308 inhibits the reaction [[Dextran Sulfate co-treated with Lipopolysaccharides] results in increased secretion of IL1B protein]] (PMID 27611972)
- [HU 308 co-treated with Dextran Sulfate] affects the expression of BECN1 protein (PMID 27611972)
- HU 308 inhibits the reaction [Glucose results in decreased expression of BECN1 protein] (PMID 30459625)
- HU 308 inhibits the reaction [Streptozocin results in decreased expression of BECN1 protein] (PMID 30459625)
- HU 308 promotes the reaction [[Dextran Sulfate co-treated with Lipopolysaccharides] results in increased expression of BECN1 protein] (PMID 27611972)
- 3-methyladenine affects the reaction [[HU 308 co-treated with Dextran Sulfate] affects the cleavage of CASP1 protein] (PMID 27611972)
- dorsomorphin inhibits the reaction [HU 308 inhibits the reaction [[Dextran Sulfate co-treated with Lipopolysaccharides] results in increased cleavage of CASP1 protein]] (PMID 27611972)
- [HU 308 co-treated with Dextran Sulfate] affects the cleavage of CASP1 protein (PMID 27611972)
- HU 308 inhibits the reaction [[Dextran Sulfate co-treated with Lipopolysaccharides] results in increased cleavage of CASP1 protein] (PMID 27611972)
- HU 308 binds to and results in increased activity of CNR2 protein (PMID 27194477, 34537380)
- [HU 308 co-treated with lipopolysaccharide, E. coli O26-B6] results in increased expression of CNR2 mRNA (PMID 30232034)
- HU 308 promotes the reaction [[Blood Glucose deficiency co-treated with Oxygen deficiency] results in increased expression of IL10 protein] (PMID 29560022)
- 3-methyladenine affects the reaction [[HU 308 co-treated with Dextran Sulfate] affects the expression of IL1B protein] (PMID 27611972)
- dorsomorphin inhibits the reaction [HU 308 inhibits the reaction [[Dextran Sulfate co-treated with Lipopolysaccharides] results in increased expression of IL1B protein]] (PMID 27611972)
- [HU 308 co-treated with Dextran Sulfate] affects the expression of IL1B protein (PMID 27611972)
- HU 308 inhibits the reaction [[Blood Glucose deficiency co-treated with Oxygen deficiency] results in increased expression of IL1B protein] (PMID 29560022)
- HU 308 inhibits the reaction [[Dextran Sulfate co-treated with Lipopolysaccharides] results in increased expression of and results in increased secretion of IL1B protein] (PMID 27611972)
- HU 308 inhibits the reaction [[Dextran Sulfate co-treated with Lipopolysaccharides] results in increased secretion of IL1B protein] (PMID 27611972)
- HU 308 inhibits the reaction [[Blood Glucose deficiency co-treated with Oxygen deficiency] results in increased expression of IL6 protein] (PMID 29560022)
- HU 308 inhibits the reaction [[Blood Glucose deficiency co-treated with Oxygen deficiency] results in increased phosphorylation of MTOR protein] (PMID 29560022)
- HU 308 inhibits the reaction [Glucose results in increased phosphorylation of MTOR protein] (PMID 30459625)
- HU 308 inhibits the reaction [[Blood Glucose deficiency co-treated with Oxygen deficiency] results in increased phosphorylation of NFKBIA protein] (PMID 29560022)
- [HU 308 co-treated with Dextran Sulfate] affects the expression of NLRP3 protein (PMID 27611972)
- HU 308 inhibits the reaction [[Blood Glucose deficiency co-treated with Oxygen deficiency] results in increased expression of NOS2 protein] (PMID 29560022)
- HU 308 inhibits the reaction [Glucose results in increased phosphorylation of RPS6KB1 protein] (PMID 30459625)
- [HU 308 co-treated with Dextran Sulfate] affects the expression of SQSTM1 protein (PMID 27611972)
- HU 308 inhibits the reaction [Glucose results in increased expression of SQSTM1 protein] (PMID 30459625)
- HU 308 inhibits the reaction [Streptozocin results in increased expression of SQSTM1 protein] (PMID 30459625)
- HU 308 promotes the reaction [[Dextran Sulfate co-treated with Lipopolysaccharides] results in decreased expression of SQSTM1 protein] (PMID 27611972)
- HU 308 promotes the reaction [[Blood Glucose deficiency co-treated with Oxygen deficiency] results in increased expression of TGFB1 protein] (PMID 29560022)
- HU 308 inhibits the reaction [[Blood Glucose deficiency co-treated with Oxygen deficiency] results in increased expression of TNF protein] (PMID 29560022)

Effects on cell and tissue processes:
- [HU 308 binds to and results in increased activity of CNR2 protein] inhibits the reaction [Colforsin results in increased activation of adenylate cyclase activity], in HEK293 Cells (PMID 27194477)
- [HU 308 binds to and results in increased activity of CNR2 protein] inhibits the reaction [[Colforsin results in increased activation of adenylate cyclase activity] which results in increased abundance of Cyclic AMP], in HEK293 Cells (PMID 27194477)
- [HU 308 binds to and results in increased activity of CNR2 protein] which results in increased adenylate cyclase-inhibiting G protein-coupled acetylcholine receptor signaling pathway, in HEK293 Cells (PMID 27194477)
- HU 308 inhibits the reaction [Glucose results in decreased autophagosome assembly], in Heart Ventricles, Myocytes, Cardiac, Cells, Cultured (PMID 30459625)
- CNR2 protein affects the reaction [HU 308 inhibits the reaction [[Silver Nitrate results in increased susceptibility to Capsaicin] which results in increased behavioral response to chemical pain]], in Cornea (PMID 29450258)
- HU 308 inhibits the reaction [[Silver Nitrate results in increased susceptibility to Capsaicin] which results in increased behavioral response to chemical pain], in Cornea (PMID 29450258)
- bafilomycin A1 inhibits the reaction [HU 308 inhibits the reaction [Glucose results in decreased cellular metabolic process]], in Heart Ventricles, Myocytes, Cardiac, Cells, Cultured (PMID 30459625)
- dorsomorphin inhibits the reaction [HU 308 inhibits the reaction [Glucose results in decreased cellular metabolic process]], in Heart Ventricles, Myocytes, Cardiac, Cells, Cultured (PMID 30459625)
- HU 308 inhibits the reaction [Glucose results in decreased cellular metabolic process], in Heart Ventricles, Myocytes, Cardiac, Cells, Cultured (PMID 30459625)
- HU 308 inhibits the reaction [[Blood Glucose deficiency co-treated with Oxygen deficiency] results in decreased cytoplasmic sequestering of NF-kappaB], in Microglia, Cell Line, Transformed (PMID 29560022)
- HU 308 affects the reaction [CNR2 protein affects the reaction [lipopolysaccharide, E. coli O26-B6 results in increased heterotypic cell-cell adhesion]], in Iris, Microvessels (PMID 30232034)
- HU 308 inhibits the reaction [lipopolysaccharide, E. coli O26-B6 results in increased heterotypic cell-cell adhesion], in Iris, Microvessels (PMID 30232034)
- 3-methyladenine inhibits the reaction [HU 308 inhibits the reaction [Dextran Sulfate results in increased inflammatory response]], in Colon (PMID 27611972)
- HU 308 inhibits the reaction [Dextran Sulfate results in increased inflammatory response], in Colon (PMID 27611972)
- HU 308 affects the reaction [CNR2 protein affects the reaction [lipopolysaccharide, E. coli O26-B6 results in increased leukocyte adhesion to vascular endothelial cell]], in Iris, Microvessels (PMID 30232034)
- HU 308 inhibits the reaction [lipopolysaccharide, E. coli O26-B6 results in increased leukocyte adhesion to vascular endothelial cell], in Iris, Microvessels (PMID 30232034)
- [HU 308 co-treated with lipopolysaccharide, E. coli O26-B6] affects lipid metabolic process, in Eye (PMID 30232034)
- [[HU 308 co-treated with lipopolysaccharide, E. coli O26-B6] affects lipid metabolic process] which results in decreased abundance of N-arachidonylglycine, in Eye (PMID 30232034)
- [[HU 308 co-treated with lipopolysaccharide, E. coli O26-B6] affects lipid metabolic process] which results in increased abundance of 2-linoleoylglycerol analog, in Eye (PMID 30232034)
- [[HU 308 co-treated with lipopolysaccharide, E. coli O26-B6] affects lipid metabolic process] which results in increased abundance of 2-oleoylglycerol analog, in Eye (PMID 30232034)
- [[HU 308 co-treated with lipopolysaccharide, E. coli O26-B6] affects lipid metabolic process] which results in increased abundance of glyceryl 2-arachidonate, in Eye (PMID 30232034)
- [[HU 308 co-treated with lipopolysaccharide, E. coli O26-B6] affects lipid metabolic process] which results in increased abundance of glyceryl 2-arachidonate analog, in Eye (PMID 30232034)
- HU 308 inhibits the reaction [[lipopolysaccharide, E. coli O26-B6 affects lipid metabolic process] which results in increased abundance of Dinoprost], in Eye (PMID 30232034)
- HU 308 inhibits the reaction [[lipopolysaccharide, E. coli O26-B6 affects lipid metabolic process] which results in increased abundance of Dinoprostone], in Eye (PMID 30232034)
- HU 308 inhibits the reaction [[IL1B protein results in increased macrophage activation] which results in decreased expression of MRC1 mRNA], in Bone Marrow, Macrophages (PMID 34537380)
- HU 308 inhibits the reaction [[IL1B protein results in increased macrophage activation] which results in increased expression of IL1B mRNA], in Bone Marrow, Macrophages (PMID 34537380)
- HU 308 inhibits the reaction [[IL1B protein results in increased macrophage activation] which results in increased expression of IL6 mRNA], in Bone Marrow, Macrophages (PMID 34537380)
- HU 308 inhibits the reaction [[IL1B protein results in increased macrophage activation] which results in increased expression of MMP1B mRNA], in Bone Marrow, Macrophages (PMID 34537380)
- CNR2 protein affects the reaction [HU 308 inhibits the reaction [lipopolysaccharide, E. coli O26-B6 results in increased neutrophil migration]], in Iris (PMID 30232034)
- CNR2 protein affects the reaction [HU 308 inhibits the reaction [lipopolysaccharide, E. coli O26-B6 results in increased neutrophil migration]], in Cornea (PMID 30232034)
- CNR2 protein affects the reaction [HU 308 inhibits the reaction [lipopolysaccharide, E. coli O26-B6 results in increased neutrophil migration]], in Ciliary Body (PMID 30232034)
- CNR2 protein affects the reaction [HU 308 inhibits the reaction [[Silver Nitrate results in increased susceptibility to Capsaicin] which results in increased neutrophil migration]], in Cornea (PMID 29450258)
- HU 308 inhibits the reaction [lipopolysaccharide, E. coli O26-B6 results in increased neutrophil migration], in Iris (PMID 30232034)
- HU 308 inhibits the reaction [lipopolysaccharide, E. coli O26-B6 results in increased neutrophil migration], in Cornea (PMID 30232034)
- HU 308 inhibits the reaction [lipopolysaccharide, E. coli O26-B6 results in increased neutrophil migration], in Ciliary Body (PMID 30232034)
- HU 308 inhibits the reaction [[Silver Nitrate results in increased susceptibility to Capsaicin] which results in increased neutrophil migration], in Cornea (PMID 29450258)
- HU 308 inhibits the reaction [[Blood Glucose deficiency co-treated with Oxygen deficiency] results in increased positive regulation of nitric oxide biosynthetic process], in Microglia, Cell Line, Transformed (PMID 29560022)
- HU 308 inhibits the reaction [[Blood Glucose deficiency co-treated with Oxygen deficiency] results in increased positive regulation of protein localization to nucleus], in Microglia, Cell Line, Transformed (PMID 29560022)
- HU 308 inhibits the reaction [[[Blood Glucose deficiency co-treated with Oxygen deficiency] results in increased positive regulation of protein localization to nucleus] which affects the localization of RELA protein], in Microglia, Cell Line, Transformed (PMID 29560022)
- [Dextran Sulfate co-treated with HU 308] affects protein lipidation, in Colon (PMID 27611972)
- HU 308 promotes the reaction [[Dextran Sulfate co-treated with Lipopolysaccharides] results in increased protein lipidation], in Peritoneum, Macrophages (PMID 27611972)
- CNR2 protein affects the reaction [HU 308 results in decreased visual behavior], in Eye (PMID 32978469)
- HU 308 results in decreased visual behavior, in Eye (PMID 32978469)
